Regulon: AraR regulon
Species: Thermotoga petrophila RKU-1
Database: RegPrecise 3
Biological process: Arabinose utilization
Effector: Arabinose
Regulator family: GntR/Others
Regulator locus tag: Tpet_0649
Regulog: AraR - Thermotogales
Regulator type: Transcription factor
Regulation mode: repressor
Size: 22 genes in 5 operons
Method: comparative genomics reconstruction; positions are relative to the first gene's start codon

Regulated operons:
- araE-araE-araF-araG. Sites: ATAAAAGTACGTACCTTTAT at -150 (score 6.5); CCATCGGTACGTACCGTTAT at -48 (score 4.7). Genes: araE (Tpet_0647): Predicted arabinosides or arabinose ABC transport system, substrate-binding protein; araE (Tpet_0646): Predicted arabinosides or arabinose ABC transport system, substrate-binding protein; araF (Tpet_0645): Predicted arabinosides or arabinose ABC transport system, permease protein 1; araG (Tpet_0644): Predicted arabinosides or arabinose ABC transport system, permease protein 2.
- abf6-lamG1-abf6-conA1-conA2-lamG2. Sites: AGATAGGTACGTACCAATTT at -221 (score 5.7); ATATATGTACGTACAAAATG at -38 (score 5.4). Genes: abf6 (Tpet_0637): Predicted Aapha-N-arabinofuranosidase (EC 3.2.1.55); lamG1 (Tpet_0638): Laminin G domain-containing protein; abf6 (Tpet_0639): Predicted Aapha-N-arabinofuranosidase (EC 3.2.1.55); conA1 (Tpet_0640): Con A-like domain-containing protein; conA2 (Tpet_0641): Con A-like domain-containing protein; lamG2 (Tpet_0642): Laminin G domain-containing protein.
- araA. Sites: ATAACGGTACGTACCGATGG at -164 (score 4.7); ATAAAGGTACGTACTTTTAT at -62 (score 6.5). Genes: araA (Tpet_0648): L-arabinose isomerase (EC 5.3.1.4).
- glsA. Site: GATAATATACGTACCTAAAT at -55 (score 5). Genes: glsA (Tpet_0643): Putative glycosyl hydrolase of unknown function (DUF1680).
- araN-II-araP-II-araQ-II-abf3-xylX-abfA-araM-araD-araB-araW. Sites: CATTTTGTACGTACATATAT at -233 (score 5.4); AAATTGGTACGTACCTATCT at -50 (score 5.7). Genes: araN-II (Tpet_0636): Predicted arabinose ABC transporter, substrate binding protein; araP-II (Tpet_0635): Alpha-arabinosides ABC transport system, permease protein 1; araQ-II (Tpet_0634): Alpha-arabinosides ABC transport system, permease protein 2; abf3 (Tpet_0633): Alpha-N-arabinofuranosidase II (EC 3.2.1.55); xylX (Tpet_0632): Secreted glycosyl hydrolase, similar to xylosidase; abfA (Tpet_0631): Alpha-N-arabinofuranosidase (EC 3.2.1.55); araM (Tpet_0630): L-arabinose-specific 1-epimerase (mutarotase); araD (Tpet_0629): L-ribulose-5-phosphate 4-epimerase (EC 5.1.3.4); araB (Tpet_0628): Ribulokinase (EC 2.7.1.16); araW (Tpet_0627): Predicted glycerol-1-phosphate dehydrogenase, arabinose operon.
